C1c-C2c:*-*:C5a+C6a+O1a-C2c+C6a+O1a; C5a-C2c:*-*:C1c+C6a+O5a-C2c+C6a+O1a
KEGG reaction class RC00854 (atom-type changes at the reaction centre, the different atoms and the matched atoms)

Substrate-product pairs:
- Dihydroxyfumarate / 2-Hydroxy-3-oxosuccinate

Reactions:
- Dihydroxyfumarate <=> 2-Hydroxy-3-oxosuccinate (R03128)

Pathways:
- Glyoxylate and dicarboxylate metabolism (rn00630)
- Metabolic pathways (rn01100)
